RHEA:88955: N(4)-benzoyl-2'-O-methylcytidine + 2-oxoglutarate + O2 = N(4)-benzoylcytidine + formaldehyde + succinate + CO2

Left side:
- N(4)-benzoyl-2'-O-methylcytidine: CHEBI:760575; formula C17H19N3O6, charge 0
- 2-oxoglutarate [2-oxoglutarate(2−)]: CHEBI:16810; formula C5H4O5, charge -2; SMILES O=C([O-])CCC(=O)C(=O)[O-]
- O2 [dioxygen]: CHEBI:15379; formula O2, charge 0; SMILES O=O
Right side:
- N(4)-benzoylcytidine: CHEBI:760576; formula C16H17N3O6, charge 0
- formaldehyde: CHEBI:16842; formula CH2O, charge 0; SMILES C=O
- succinate [succinate(2−)]: CHEBI:30031; formula C4H4O4, charge -2; SMILES O=C([O-])CCC(=O)[O-]
- CO2 [carbon dioxide]: CHEBI:16526; formula CO2, charge 0; SMILES O=C=O
Status: approved, chemically balanced.

Literature: PMID:41404801
